sirohydrochlorin 2 (cpd16034) in ModelSEED biochemistry

formula C42H38N4O16, charge -8, mass 854.0

BiGG scl2

Formed in:
- NAD + Precorrin 2 <=> NADH + 2 H+ + sirohydrochlorin 2 (rxn10621)
Consumed in:
- Fe+2 + sirohydrochlorin 2 <=> 2 H+ + Siroheme (rxn10623)